Curated chemical-gene interactions, Comparative Toxicogenomics Database
Organism: Homo sapiens

Effects on cell and tissue processes:
- the compound affects renal sodium excretion, in Kidney (PMID 8149689)

Compound: candoxatril (MeSH C062766)
